a cis,cis-delta7,25-C44:2-[acp] (cpd28435) in ModelSEED biochemistry

formula C58H108N3O9PR2S, charge 0; SMILES *[NH2+][C@@H](COP(=O)([O-])OCC(C)(C)[C@@H](O)C(=O)NCCC(=O)NCCSC(=O)CCCCC/C=C\CCCCCCCCCCCCCCCC/C=C\CCCCCCCCCCCCCCCCCC)C(*)=O

Synonyms: cis-cis-D7-25-C44-2-ACPs

MetaCyc cis-cis-D7-25-C44-2-ACPs

Formed in:
- NADH + H+ + a trans-delta2-cis,cis-delta7,25-C44:3-[acp] <=> NAD + a cis,cis-delta7,25-C44:2-[acp] (rxn26662, EC 1.3.1.10)
Consumed in:
- Malonyl-acyl-carrierprotein- + a cis,cis-delta7,25-C44:2-[acp] <=> CO2 + Holo-ACP-Synthases + a cis,cis-delta9,27-3-oxo-C46:2-[acp] (rxn26678, EC 2.3.1.179)
- Malonyl-acyl-carrierprotein- + a cis,cis-delta7,25-C44:2-[acp] <=> CO2 + ACP + a cis,cis-delta9,27-3-oxo-C46:2-[acp] (rxn45828)